Pathway figure: Flowchart outlining the research methodology used
Paper: Comprehensive Analysis of Genomic and Phenomic Data Reveals Context-Dependent Function of A20 (TNFAIP3) in Renal Cell Carcinoma. Nour Abu Jayab, et al. Cancers (Basel). 2026 Jun;18(11). PMC13257325, F1
Automatic matches of the figure's words to Homo sapiens gene names (unchecked): CRMA, POR, PREP

Caption: Flowchart outlining the research methodology used. The stepwise flowchart of this study demonstrates the analysis initiated from the GEO repository, comprising publicly accessible microarray datasets of RCC subtypes & normal kidney tissues. MAS5 and gcRMA normalization was performed on these datasets, and gene set enrichment analysis (GSEA) was used to identify pathways with differential activity. After the in silico evaluation, the transformed embryonic kidney cell line (HEK293) and the ccRCC-derived 786-O cell line were seeded, transfected with the TNFAIP3-pcDNA3 construct, and subjected to downstream molecular and functional assays. Furthermore, we performed targeted transcriptome sequencing of ccRCC tissue samples to assess pathway-specific changes in gene expression. Concurrently, we performed whole-exome sequencing and targeted DNA sequencing of genomic DNA extracted from formalin-fixed paraffin-embedded (FFPE) samples of ccRCC and PRCC patients to identify genetic alterations in NF-κB genes. Finally, A20-transfected 786-O cells were assessed by whole-exome sequencing (WES), and the data were analyzed and aligned to hg19. The figure was generated using FigureLabs (https://www.figurelabs.ai) (accessed on 26 February 2026))
